tRNA Charging in Shigella flexneri 2a str. 301
Subsystem of iSF_1195, a genome-scale metabolic model of Shigella flexneri 2a str. 301. It holds 22 reactions and 23 genes.

1. Alanyl-tRNA synthetase (ALATRS), EC 6.1.1.7
   L-Alanine + ATP + TRNA(Ala) => L-Alanyl-tRNA(Ala) + AMP + Diphosphate  (cytosol)
   Genes: alaS [SF2720]

2. Arginyl-tRNA synthetase (ARGTRS), EC 6.1.1.19
   L-Arginine + ATP + TRNA(Arg) => AMP + L-Arginyl-tRNA(Arg) + Diphosphate  (cytosol)
   Genes: argS [SF1917]

3. Asparaginyl-tRNA synthetase (ASNTRS), EC 6.1.1.22
   L-Asparagine + ATP + TRNA Asn => AMP + L-Asparaginyl-tRNA(Asn) + Diphosphate  (cytosol)
   Genes: asnC [SF0927]

4. Aspartyl-tRNA synthetase (ASPTRS), EC 6.1.1.12, 6.1.1.23
   L-Aspartate + ATP + TRNA(Asp) => AMP + L-Aspartyl-tRNA(Asp) + Diphosphate  (cytosol)
   Genes: aspS [SF1876]

5. Cysteinyl-tRNA synthetase (CYSTRS), EC 6.1.1.16, 6.1.1.15
   ATP + L-Cysteine + TRNA(Cys) => AMP + L-Cysteinyl-tRNA(Cys) + Diphosphate  (cytosol)
   Genes: cysS [SF0457]

6. Glutaminyl-tRNA synthetase (GLNTRS), EC 6.1.1.18
   ATP + L-Glutamine + TRNA(Gln) => AMP + L-Glutaminyl-tRNA(Gln) + Diphosphate  (cytosol)
   Genes: glnS [SF0613]

7. Glycyl-tRNA synthetase (GLYTRS), EC 6.1.1.14
   ATP + Glycine + TRNA(Gly) => AMP + Glycyl-tRNA(Gly) + Diphosphate  (cytosol)
   Genes: glyS [SF3602] and glyQ [SF3603]

8. Histidyl-tRNA synthetase (HISTRS), EC 6.1.1.21
   ATP + L-Histidine + TRNA(His) => AMP + L-Histidyl-tRNA(His) + Diphosphate  (cytosol)
   Genes: hisS [SF2560]

9. Isoleucyl-tRNA synthetase (ILETRS), EC 6.1.1.5
   ATP + L-Isoleucine + TRNA(Ile) => AMP + L-Isoleucyl-tRNA(Ile) + Diphosphate  (cytosol)
   Genes: ileS [SF0022]

10. Leucyl-tRNA synthetase (LEUTRS), EC 6.1.1.4
   ATP + L-Leucine + TRNA(Leu) => AMP + L-Leucyl-tRNA(Leu) + Diphosphate  (cytosol)
   Genes: leuS [SF0639]

11. Lysyl-tRNA synthetase (LYSTRS), EC 6.1.1.6
   ATP + L-Lysine + TRNA(Lys) => AMP + L-Lysine-tRNA (Lys) + Diphosphate  (cytosol)
   Genes: lysS [SF2876]

12. Phenylalanyl-tRNA synthetase (PHETRS), EC 6.1.1.20
   ATP + L-Phenylalanine + TRNA(Phe) => AMP + L-Phenylalanyl-tRNA(Phe) + Diphosphate  (cytosol)
   Genes: pheT [SF1518] and pheS [SF1517]

13. Methionyl-tRNA synthetase (METTRS), EC 6.1.1.10
   ATP + L-Methionine + TRNA(Met) => AMP + L-Methionyl-tRNA (Met) + Diphosphate  (cytosol)
   Genes: metG [SF2179]

14. Methionyl-tRNA formyltransferase (FMETTRS), EC 2.1.2.9
   10-Formyltetrahydrofolate + L-Methionyl-tRNA (Met) => N-Formylmethionyl-tRNA + H+ + 5,6,7,8-Tetrahydrofolate  (cytosol)
   Genes: fmt [SF3319]

15. Prolyl-tRNA synthetase (PROTRS), EC 6.1.1.15
   ATP + L-Proline + TRNA(Pro) => AMP + Diphosphate + L-Prolyl-tRNA(Pro)  (cytosol)
   Genes: proS [SF0185]

16. Seryl-tRNA synthetase (SERTRS), EC 6.1.1.11
   ATP + L-Serine + TRNA(Ser) => AMP + Diphosphate + L-Seryl-tRNA(Ser)  (cytosol)
   Genes: serS [SF0852]

17. Seryl-tRNA synthetase (selenocystein) (SERTRS2), EC 6.1.1.11
   ATP + L-Serine + TRNA(SeCys) => AMP + Diphosphate + L-Seryl-tRNA(Sec)  (cytosol)
   Genes: serS [SF0852]

18. Selenocysteine synthase (SELCYSS), EC 2.9.1.1
   Selenophosphate + L-Seryl-tRNA(Sec) => H+ + Phosphate + L-Selenocysteinyl-tRNA(Sec)  (cytosol)
   Genes: selA [SF3629]

19. Threonyl-tRNA synthetase (THRTRS), EC 6.1.1.3
   ATP + L-Threonine + TRNA(Thr) => AMP + Diphosphate + L-Threonyl-tRNA(Thr)  (cytosol)
   Genes: thrS [SF1512]

20. Tryptophanyl-tRNA synthetase (TRPTRS), EC 6.1.1.2
   ATP + TRNA(Trp) + L-Tryptophan => AMP + Diphosphate + L-Tryptophanyl-tRNA(Trp)  (cytosol)
   Genes: trpS [SF3402]

21. Tyrosyl-tRNA synthetase (TYRTRS), EC 6.1.1.1
   ATP + TRNA(Tyr) + L-Tyrosine => AMP + Diphosphate + L-Tyrosyl-tRNA(Tyr)  (cytosol)
   Genes: tyrS [SF1662]

22. Valyl-tRNA synthetase (VALTRS), EC 6.1.1.9
   ATP + TRNA(Val) + L-Valine => AMP + Diphosphate + L-Valyl-tRNA(Val)  (cytosol)
   Genes: valS [SF4231]